Regulon: FabR regulon
Species: Klebsiella pneumoniae subsp. pneumoniae MGH 78578
Database: RegPrecise 3
Biological process: Fatty acid biosynthesis
Effector: Unsaturated acyl-ACP; Unsaturated acyl-CoA
Regulator family: TetR
Regulator locus tag: KPN_04252
Regulog: FabR - Enterobacteriales
Regulator type: Transcription factor
Regulation mode: repressor
Size: 3 genes in 3 operons
Method: comparative genomics reconstruction; positions are relative to the first gene's start codon

Regulated operons:
- fabB. Site: GGCGTACAAGTGTACGCT at -65 (score 6.4). Genes: fabB (KPN_02713): 3-oxoacyl-[acyl-carrier-protein] synthase I.
- fabA. Site: AGCTTACACGTGTTAGCT at -57 (score 6). Genes: fabA (KPN_00983): 3-hydroxydecanoyl-[acyl-carrier-protein] dehydratase.
- hyIII. Site: AGCTAACAGGTGTTCACT at -80 (score 5.1). Genes: hyIII (KPN_03327): COG1272: Predicted membrane protein, hemolysin III homolog.
